Pathway figure: Signal transduction initiated by transforming growth factorB1 (TGFB1)
Paper: The Role of the Lysyl Oxidases in Tissue Repair and Remodeling: A Concise Review. Linyi Cai, et al. Tissue Eng Regen Med. 2017 Feb;14(1):15-30. PMC6171574, F3
Candidate Homo sapiens genes, from OCR of the figure and alias matching: LOX, BMP1, SMAD3

Caption: Signal transduction initiated by transforming growth factor-β1 (TGF-β1). The increase of the lysyl oxidase (LOX) mRNA and activity induced by TGF-β1 is mediated through the phosphatidylinositol-3-kinase (PI3K)/protein kinase B (Akt), drosophila mothers against decapentaplegic protein 3 (Smad3), and mitogen-activated protein kinases (MAPKs) pathways. The reciprocities among these signalling pathways have been noticed. Akt phosphorylation and the increase in total Akt expression are PI3K-dependent. Moreover, the activation of p38-MAPK is necessary for the induction of TGF-mediated Smad3 signalling. Meanwhile, there is a cross communication between the PI3K and Smad3 signalling pathways in which the inhibition of Smad3 reduces the activation of Akt by TGF-β1 and that PI3K inhibition reduces the activation of Smad3. In MAPK signalling pathway, TGF-β1 induces the phosphorylation of p38-MAPK, c-Jun N-terminal kinase (JNK) and extracellular regulated protein kinases 1/2 (ERK1/2). Moreover, TGF-β1-mediated increase in expression of bone morphogenetic protein-1 (BMP-1) may also activate TGF-β1 and provide positive feedback to generate more LOX in the formation of the extracellular matrix (ECM). ➀ represents the MAPK pathway; ➁ represents the Smad3 pathway; ➂ represents the PI3K pathway [, , , ]
